dipyrido(3,2-a-2',3'-c)phenazine
Homo sapiens, Comparative Toxicogenomics Database, MeSH C443808

Interactions in context:
- [Cobalt binds to dipyrido(3,2-a-2',3'-c)phenazine binds to N-(2-hydroxybenzyl)glycine analog] inhibits the reaction [TSHB protein results in increased abundance of Cyclic AMP] (PMID 21072367)
- [Cobalt binds to dipyrido(3,2-a-2',3'-c)phenazine binds to N-(2-hydroxybenzyl)glycine analog] which binds to and affects the localization of and results in increased cleavage of TSHR protein (PMID 21072367)
- TSHR protein results in increased susceptibility to [Cobalt binds to dipyrido(3,2-a-2',3'-c)phenazine binds to N-(2-hydroxybenzyl)glycine analog] (PMID 21072367)

Effects on cell and tissue processes:
- [Cobalt binds to dipyrido(3,2-a-2',3'-c)phenazine binds to N-(2-hydroxybenzyl)glycine analog] which results in increased positive regulation of cell death, in HEK293 Cells (PMID 21072367)
- [Cobalt binds to dipyrido(3,2-a-2',3'-c)phenazine binds to N-(2-hydroxybenzyl)glycine analog] which results in increased positive regulation of cell death, in HeLa Cells (PMID 21072367)
- dipyrido(3,2-a-2',3'-c)phenazine results in increased positive regulation of cell death, in HEK293 Cells (PMID 21072367)
- dipyrido(3,2-a-2',3'-c)phenazine results in increased positive regulation of cell death, in HeLa Cells (PMID 21072367)
- TSHR protein promotes the reaction [[Cobalt binds to dipyrido(3,2-a-2',3'-c)phenazine binds to N-(2-hydroxybenzyl)glycine analog] which results in increased positive regulation of cell death], in HEK293 Cells (PMID 21072367)
